A KEGG ortholog group

[Reactions catalysed]
* ATP + Acetyl-CoA + HCO3- <=> ADP + Orthophosphate + Malonyl-CoA (R00742)

[Pathways]
* Fatty acid biosynthesis (map00061)
* Aflatoxin biosynthesis (map00254)
* Pyruvate metabolism (map00620)
* Propanoate metabolism (map00640)
* Metabolic pathways (map01100)
* Biosynthesis of secondary metabolites (map01110)
* Microbial metabolism in diverse environments (map01120)
* AMPK signaling pathway (map04152)
* Insulin signaling pathway (map04910)
* Adipocytokine signaling pathway (map04920)
* Glucagon signaling pathway (map04922)
* Insulin resistance (map04931)
* Alcoholic liver disease (map04936)

[Functional classification]
* Enzymes > 2. Transferases > 2.1  Transferring one-carbon groups > 2.1.3  Carboxy- and carbamoyltransferases > 2.1.3.15  acetyl-CoA carboxytransferase
* Enzymes > 6. Ligases > 6.3  Forming carbon-nitrogen bonds > 6.3.4  Other carbon-nitrogen ligases > 6.3.4.14  biotin carboxylase
* Enzymes > 6. Ligases > 6.4  Forming carbon-carbon bonds > 6.4.1  Ligases that form carbon-carbon bonds (only sub-subclass identified to date) > 6.4.1.2  acetyl-CoA carboxylase

This ortholog is acetyl-CoA carboxylase / biotin carboxylase 2.
KEGG ortholog K01946
Symbol: ACACB
EC: 6.4.1.2, 6.3.4.14, 2.1.3.15

[Genes in model organisms]
* Homo sapiens (human): ACACB
* Mus musculus (house mouse): Acacb
* Rattus norvegicus (rat): Acacb
* Danio rerio (zebrafish): acacb

[Cross-references]
* GO: 0003989 0004075

[References]
* Castle JC et al. ACC2 is expressed at high levels in human white adipose and has an isoform with a novel N-terminus [corrected]. PLoS One 4:e4369 (2009) doi:10.1371/journal.pone.0004369
* Cheng D et al. Expression, purification, and characterization of human and rat acetyl coenzyme A carboxylase (ACC) isozymes. Protein Expr Purif 51:11-21 (2007) doi:10.1016/j.pep.2006.06.005
